A compound

Properties
  Formula: C22H30O5
  Exact mass: 374.2093
  Mol weight: 374.4706

Pathways
  alpha-Linolenic acid metabolism (map00592)

Classification
  Lipids > PR  Prenol lipids > PR01 Isoprenoids > PR0102 C10 isoprenoids (monoterpenes) > PR010206 Cyclopropane and cyclobutane monoterpenoids

The compound described above: Jasmolin II
KEGG compound C16781

Cross-references
  CAS: 1172-63-0
  PubChem: 96023305
  ChEBI: 39114
  LIPIDMAPS: LMPR0102060005
  NIKKAJI: J108.006G
